Grb7 (MGI:MGI:102683)
GO-CAM causal activity model. Organism: Mus musculus.

Annotated activities:
- Grb7 acts causally upstream of or within signal transduction [PMID 9815134]
Other statements:
- Grb7 (located in cytosol) [PMID 9815134]